MNXR185975: reaction in the MetaNetX namespace

Reaction: uvaol (MNXM113817) + Flavin (MNXM729101) + H2O (WATER) = alpha-amyrin (MNXM4443) + Reduced flavin (MNXM728242) + O2 (MNXM735438)
Not balanced or not checked.

The same reaction in each source database:
- ModelSEED rxn44866: O2 + alpha-Amyrin + Reduced flavin = H2O + H+ + Flavin + urs-12-ene-3,28-diol
